SLC35B4 (HGNC:20584)
Organism: Homo sapiens
Type: Gene Ontology causal activity model
Gene products: SLC35B4

Activities:
1. UDP-xylose transmembrane transporter activity, enabled by SLC35B4 [direct assay: PMID 15911612]
2. UDP-N-acetylglucosamine transmembrane transporter activity, enabled by SLC35B4 [direct assay: PMID 15911612]
Other statements:
- SLC35B4 (located in Golgi apparatus) [direct assay: PMID 29867058]
- SLC35B4 (located in endoplasmic reticulum) [direct assay: PMID 29867058]